Variant: KNG1 mutation
KEGG variant 3827v1, Homo sapiens
Type: Loss of function
Gene: KNG1  kininogen-1 isoform 1 precursor

[Variations]
- mutations; OmimVar: 612358

[Networks]
- Coagulation cascade (nt06514)

[Diseases]
- Hereditary angioedema (H01006)

[References]
- Levi M et al. Hereditary angioedema: Linking complement regulation to the coagulation system. Res Pract Thromb Haemost 3:38-43 (2019) doi:10.1002/rth2.12175
